Relations of Homo sapiens RERGL in Comparative Toxicogenomics Database, through Pathway Commons

RERGL is affected by Cuprizon [PMID 34122009]; aflatoxin B1 [PMID 22100608]; cannabidiol [PMID 34122009]; nickel atom [PMID 24768652, 25583101]; silicon dioxide [PMID 23806026].